ModelSEED model template for fungi. Each reaction is followed by the functional roles that bring it into a model.

NAD + Homoisocitrate <=> NADH + CO2 + 2-Oxoadipate (rxn01419; conditional)
  requires: isocitrate---homoisocitrate dehydrogenase (EC 1.1.1.286) OR homoisocitrate dehydrogenase (EC 1.1.1.87)
H2O + N-acetyl-LL-2,6-diaminopimelate <=> Acetate + LL-2,6-Diaminopimelate (rxn01972; conditional)
  requires: N-acetyl-L,L-diaminopimelate deacetylase (EC 3.5.1.47)
LL-2,6-Diaminopimelate <=> meso-2,6-Diaminopimelate (rxn01974; conditional)
  requires: Diaminopimelate epimerase alternative form predicted for S.aureus (EC 5.1.1.7) OR Diaminopimelate epimerase (EC 5.1.1.7)
H+ + meso-2,6-Diaminopimelate => CO2 + L-Lysine (rxn00313; conditional)
  requires: Diaminopimelate decarboxylase (EC 4.1.1.20)
H2O + N-Succinyl-L-2,6-diaminopimelate <=> Succinate + LL-2,6-Diaminopimelate (rxn01973; conditional)
  requires: N-succinyl-L,L-diaminopimelate desuccinylase (EC 3.5.1.18)
2-Oxoglutarate + LL-2,6-Diaminopimelate => H2O + L-Glutamate + H+ + tetrahydrodipicolinate (rxn07441; conditional)
  requires: L,L-diaminopimelate aminotransferase (EC 2.6.1.83) OR LL-diaminopimelate aminotransferase (EC 2.6.1.83), predicted alternative
NAD + tetrahydrodipicolinate <=> NADH + H+ + Dihydrodipicolinate (rxn02928; conditional)
  requires: Dihydrodipicolinate reductase (EC 1.3.1.26)
NADP + tetrahydrodipicolinate <=> NADPH + H+ + Dihydrodipicolinate (rxn02929; conditional)
  requires: Dihydrodipicolinate reductase (EC 1.3.1.26)
PPi + alpha-Aminoadipoyl-C6-AMP => ATP + H+ + L-2-Aminoadipate (rxn02224; conditional)
  requires: L-aminoadipate-semialdehyde dehydrogenase small subunit (EC 1.2.1.31) OR L-aminoadipate-semialdehyde dehydrogenase large subunit (EC 1.2.1.31) OR L-aminoadipate-semialdehyde dehydrogenase (EC 1.2.1.31)
Homocitrate <=> H2O + cis-Homoaconitate (rxn02466; conditional)
  requires: Homoaconitase small subunit (EC 4.2.1.36) OR Homoaconitase (EC 4.2.1.36) OR Homoaconitase large subunit (EC 4.2.1.36)
Homoisocitrate <=> H2O + cis-Homoaconitate (rxn03034; conditional)
  requires: Homoaconitase small subunit (EC 4.2.1.36) OR Homoaconitase (EC 4.2.1.36) OR Homoaconitase large subunit (EC 4.2.1.36)
2-Oxoglutarate + N-acetyl-LL-2,6-diaminopimelate <=> L-Glutamate + L-2-Acetamido-6-oxopimelate (rxn03086; conditional)
  requires: N-acetyl-L,L-diaminopimelate aminotransferase (EC 2.6.1.-)
2-Oxoglutarate + N-Succinyl-L-2,6-diaminopimelate <=> L-Glutamate + N-Succinyl-L-2-amino-6-oxopimelate (rxn03087; conditional)
  requires: N-succinyl-L,L-diaminopimelate aminotransferase alternative (EC 2.6.1.17) OR N-succinyl-L,L-diaminopimelate aminotransferase (EC 2.6.1.17) OR N-succinyldiaminopimelate aminotransferase (EC 2.6.1.17) OR succinyldiaminopimelate transaminase (EC 2.6.1.17)
CoA + N-Succinyl-L-2-amino-6-oxopimelate => H2O + Succinyl-CoA + tetrahydrodipicolinate (rxn03031; conditional)
  requires: 2,3,4,5-tetrahydropyridine-2,6-dicarboxylate N-succinyltransferase (EC 2.3.1.117)
H2O + NADP + meso-2,6-Diaminopimelate <=> NADPH + NH3 + H+ + L-2-Amino-6-oxopimelate (rxn01991; conditional)
  requires: Meso-diaminopimelate D-dehydrogenase (EC 1.4.1.16)
L-2-Amino-6-oxopimelate => H2O + H+ + tetrahydrodipicolinate (rxn03012; spontaneous)
H2O + Acetyl-CoA + tetrahydrodipicolinate <=> CoA + L-2-Acetamido-6-oxopimelate (rxn03030; conditional)
  requires: 2,3,4,5-tetrahydropyridine-2,6-dicarboxylate N-acetyltransferase (EC 2.3.1.89)
ATP + meso-2,6-Diaminopimelate + UDP-N-acetylmuramoyl-L-alanyl-D-glutamate => ADP + Phosphate + H+ + UDP-N-acetylmuramoyl-L-alanyl-D-gamma-glutamyl-meso-2-6-diaminopimelate (rxn02011; conditional)
  requires: UDP-N-acetylmuramoylalanyl-D-glutamate--2,6-diaminopimelate ligase (EC 6.3.2.13)
ATP + Ala-Ala + UDP-N-acetylmuramoyl-L-alanyl-D-gamma-glutamyl-meso-2-6-diaminopimelate => ADP + Phosphate + H+ + UDP-N-acetylmuramoyl-L-alanyl-D-glutamyl-6-carboxy-L-lysyl-D-alanyl- D-alanine (rxn03164; conditional)
  requires: UDP-N-acetylmuramoylalanyl-D-glutamyl-2,6-diaminopimelate--D-alanyl-D-alanine ligase (EC 6.3.2.10)
NADPH + H+ + Aminoadip.-S <=> NADP + Allysine + Holo-Lys2 (rxn06675; conditional)
  requires: L-aminoadipate-semialdehyde dehydrogenase small subunit (EC 1.2.1.31) OR L-aminoadipate-semialdehyde dehydrogenase large subunit (EC 1.2.1.31) OR L-aminoadipate-semialdehyde dehydrogenase (EC 1.2.1.31)
alpha-Aminoadipoyl-C6-AMP + Holo-Lys2 => AMP + H+ + Aminoadip.-S (rxn06802; conditional)
  requires: L-aminoadipate-semialdehyde dehydrogenase small subunit (EC 1.2.1.31) OR L-aminoadipate-semialdehyde dehydrogenase large subunit (EC 1.2.1.31) OR L-aminoadipate-semialdehyde dehydrogenase (EC 1.2.1.31)

These steps belong to the pathway Lysine biosynthesis.